ZNF248
Organism: Homo sapiens
Identifier: Q8NDW4
Protein name: Zinc finger protein 248

Regulation collected from pathway and interaction resources:
Signalling regulators without a cited paper, each activates ZNF248: STK17A [Wang]
HIF1A (Hypoxia-inducible factor 1-alpha) regulates transcription of ZNF248 [HTRIdb; PMID 19828020]

Intercellular roles and location: intracellular